MNXR101972: NMN exchange

Reaction: beta-nicotinamide D-ribonucleotide (MNXM355) [side 1] = beta-nicotinamide D-ribonucleotide (MNXM355) [side 2]
Mass and charge balanced. Transport between compartments.

The same reaction in each source database:
- BiGG EX_nmn_e (NMN exchange): NMN C11H14N2O8P [model boundary] = NMN C11H14N2O8P [extracellular]
- BiGG HMR_4266 (HMR 4266): NMN C11H14N2O8P [mitochondrion] = NMN C11H14N2O8P [cytosol]
- BiGG NMNP (NMN permease): NMN C11H14N2O8P [cytosol] = NMN C11H14N2O8P [extracellular]
- BiGG NMNPtpp (NMN permease (periplasm)): NMN C11H14N2O8P [cytosol] = NMN C11H14N2O8P [periplasm]
- BiGG NMNtex (NMN transport via diffusion (extracellular to periplasm)): NMN C11H14N2O8P [periplasm] = NMN C11H14N2O8P [extracellular]
- BiGG NMNtn (NMN transport, nuclear trhough pore): NMN C11H14N2O8P [nucleus] = NMN C11H14N2O8P [cytosol]
- ModelSEED rxn08995 (NMN permease (periplasm); EX_nmn_e; NMN permease; NMN transport via diffusion; NMNPtpp; transport of nicotinamide nucleotide (passive)): Nicotinamide ribonucleotide [outside] = Nicotinamide ribonucleotide [inside]
- ModelSEED rxn08997 (NMN transport via diffusion (extracellular to periplasm); EX_nmn_e; NMN permease; NMN transport via diffusion; NMNtex; transport of nicotinamide nucleotide (passive)): Nicotinamide ribonucleotide [inside] = Nicotinamide ribonucleotide [outside]
- ModelSEED rxn10181 (NMN permease; EX_nmn_e; NMN transport via diffusion; NMNP; transport of nicotinamide nucleotide (passive)): Nicotinamide ribonucleotide [outside] = Nicotinamide ribonucleotide [inside]
- VMH HMR_4266: NMN [cytosol] => NMN [mitochondrion]
- VMH NMNP: NMN [extracellular] => NMN [cytosol]
- VMH NMNPpp: NMN [periplasm] => NMN [cytosol]
- VMH NMNtex: NMN [extracellular] => NMN [periplasm]
- VMH NMNtn: NMN [cytosol] => NMN [nucleus]
